PLP1: pathway-derived functional interactions
Reactome functional interaction network. Organism: Homo sapiens.

PLP1 is acted on by [expression control] SP2.